FLOT2
Organism: Homo sapiens
Identifier: Q14254
Protein name: Flotillin-2

Regulation collected from pathway and interaction resources:
FYN (Tyrosine-protein kinase Fyn) acts on FLOT2 [HPRD, PhosphoPoint, PhosphoSite, REACH, Sparser, iPTMnet; PMID 11598189, 19258392, 32297092]
ZDHHC5 (Palmitoyltransferase ZDHHC5) acts on FLOT2 [dbPTM; PMID 22081607]
Signalling regulators without a cited paper, each inhibits FLOT2: ATXN1L [KEGG]
Signalling regulators without a cited paper, each activates FLOT2: TP63, TP73 [Wang]
hsa-miR-449 targets the mRNA of FLOT2 [miRTarBase; PMID 26576674]
Palmitoylation at Cys20 by ZDHHC5 [dbPTM; PMID 22081607]
Phosphorylation at Tyr163 by FYN [PhosphoSite, REACH, Sparser; PMID 19258392, 32297092]
Binding partners, no direction known: APP [HINT, InnateDB; PMID 21832049]; CAV1 [HPRD, SPIKE; PMID 10212252, 16189514]; CAV2 [HPRD, SPIKE; PMID 10212252, 16189514]; CFTR [HINT, SPIKE; PMID 17110338, 29924966, 17145710]; DXO [HPRD, SPIKE; PMID 14667819, 16189514]; FLOT1 [HINT, HPRD, InnateDB, IntAct, Lit-BM-17, NetPath, SPIKE; PMID 17113085, 19404397, 24167781, 24809731, 30021884, 19318123]

Intercellular roles and location: intracellular, intracellular intercellular related, plasma membrane
NetPath pathways: Epidermal growth factor receptor (EGFR); Fibroblast growth factor-1 (FGF1)